tRNA Charging in Synechococcus elongatus PCC 7942
Subsystem of iJB785, a genome-scale metabolic model of Synechococcus elongatus PCC 7942. It holds 20 reactions and 25 genes.

1. Tyrosyl-tRNA synthetase, EC 6.1.1.1
   ATP + TRNA(Tyr) + L-Tyrosine -> AMP + Diphosphate + L-Tyrosyl-tRNA(Tyr)  (cytosol)
   Genes: SYNPCC7942_RS13060

2. Glutaminyl-tRNA synthetase, EC 6.1.1.18
   ATP + L-Glutamine + TRNA(Gln) -> AMP + L-Glutaminyl-tRNA(Gln) + Diphosphate  (cytosol)
   Genes: SYNPCC7942_RS00590 and gatA [SYNPCC7942_RS10735] and SYNPCC7942_RS11805 and SYNPCC7942_RS12160

3. Methionyl-tRNA synthetase, EC 6.1.1.10
   ATP + L-Methionine + TRNA(Met) -> AMP + L-Methionyl-tRNA (Met) + Diphosphate  (cytosol)
   Genes: SYNPCC7942_RS05845

4. Methionyl-tRNA formyltransferase, EC 2.1.2.9
   10-Formyltetrahydrofolate + L-Methionyl-tRNA (Met) -> N-Formylmethionyl-tRNA + H+ + 5,6,7,8-Tetrahydrofolate  (cytosol)
   Genes: SYNPCC7942_RS10695

5. Seryl-tRNA synthetase, EC 6.1.1.11
   ATP + L-Serine + TRNA(Ser) -> AMP + Diphosphate + L-Seryl-tRNA(Ser)  (cytosol)
   Genes: SYNPCC7942_RS02295

6. Prolyl-tRNA synthetase, EC 6.1.1.15
   ATP + L-Proline + TRNA(Pro) -> AMP + Diphosphate + L-Prolyl-tRNA(Pro)  (cytosol)
   Genes: SYNPCC7942_RS09940

7. Glycyl-tRNA synthetase, EC 6.1.1.14
   ATP + Glycine + TRNA(Gly) -> AMP + Glycyl-tRNA(Gly) + Diphosphate  (cytosol)
   Genes: SYNPCC7942_RS00095 and SYNPCC7942_RS12485

8. Cysteinyl-tRNA synthetase, EC 6.1.1.16, 6.1.1.15
   ATP + L-Cysteine + TRNA(Cys) -> AMP + L-Cysteinyl-tRNA(Cys) + Diphosphate  (cytosol)
   Genes: SYNPCC7942_RS08475

9. Arginyl-tRNA synthetase, EC 6.1.1.19
   L-Arginine + ATP + TRNA(Arg) -> AMP + L-Arginyl-tRNA(Arg) + Diphosphate  (cytosol)
   Genes: SYNPCC7942_RS08055

10. Tryptophanyl-tRNA synthetase, EC 6.1.1.2
   ATP + TRNA(Trp) + L-Tryptophan -> AMP + Diphosphate + L-Tryptophanyl-tRNA(Trp)  (cytosol)
   Genes: SYNPCC7942_RS06690

11. Histidyl-tRNA synthetase, EC 6.1.1.21
   ATP + L-Histidine + TRNA(His) -> AMP + L-Histidyl-tRNA(His) + Diphosphate  (cytosol)
   Genes: SYNPCC7942_RS11500

12. Phenylalanyl-tRNA synthetase, EC 6.1.1.20
   ATP + L-Phenylalanine + TRNA(Phe) -> AMP + L-Phenylalanyl-tRNA(Phe) + Diphosphate  (cytosol)
   Genes: SYNPCC7942_RS06615 and SYNPCC7942_RS10470

13. Asparaginyl-tRNA synthetase, EC 6.1.1.22
   L-Asparagine + ATP + TRNA Asn C10H17O10PR2 -> AMP + L-Asparaginyl-tRNA(Asn) + Diphosphate  (cytosol)
   Genes: SYNPCC7942_RS04290

14. Aspartyl-tRNA synthetase, EC 6.1.1.12, 6.1.1.23
   L-Aspartate + ATP + TRNA(Asp) -> AMP + L-Aspartyl-tRNA(Asp) + Diphosphate  (cytosol)
   Genes: SYNPCC7942_RS06715

15. Threonyl-tRNA synthetase, EC 6.1.1.3
   ATP + L-Threonine + TRNA(Thr) -> AMP + Diphosphate + L-Threonyl-tRNA(Thr)  (cytosol)
   Genes: SYNPCC7942_RS13275

16. Leucyl-tRNA synthetase, EC 6.1.1.4
   ATP + L-Leucine + TRNA(Leu) -> AMP + L-Leucyl-tRNA(Leu) + Diphosphate  (cytosol)
   Genes: SYNPCC7942_RS09745

17. Isoleucyl-tRNA synthetase, EC 6.1.1.5
   ATP + L-Isoleucine + TRNA(Ile) -> AMP + L-Isoleucyl-tRNA(Ile) + Diphosphate  (cytosol)
   Genes: SYNPCC7942_RS12380

18. Lysyl-tRNA synthetase, EC 6.1.1.6
   ATP + L-Lysine + TRNA(Lys) -> AMP + L-Lysine-tRNA (Lys) + Diphosphate  (cytosol)
   Genes: SYNPCC7942_RS12270

19. Alanyl-tRNA synthetase, EC 6.1.1.7
   L-Alanine + ATP + TRNA(Ala) -> L-Alanyl-tRNA(Ala) + AMP + Diphosphate  (cytosol)
   Genes: SYNPCC7942_RS04515

20. Valyl-tRNA synthetase, EC 6.1.1.9
   ATP + TRNA(Val) + L-Valine -> AMP + Diphosphate + L-Valyl-tRNA(Val)  (cytosol)
   Genes: SYNPCC7942_RS03010